D-arginine degradation

4 reactions in ModelSEED biochemistry, ordered through shared intermediates.

1. unnamed reaction (rxn42871): D-Arginine + Acceptor <=> Donor-H2 + 5-carbamimidamido-2-iminopentanoate
2. L-arginine dehydrogenase (rxn21476): NH3 + 2-Oxo-5-guanidinopentanoate + NADH-P-OR-NOP <=> L-Arginine + NAD-P-OR-NOP. EC 1.4.1.-
3. unnamed reaction (rxn47494): H2O + L-Arginine + NAD-P-OR-NOP <=> NH3 + H+ + 2-Oxo-5-guanidinopentanoate + NADH-P-OR-NOP. EC 1.4.1.25
4. unnamed reaction (rxn42187): NH3 + 2-Oxo-5-guanidinopentanoate => H2O + 5-carbamimidamido-2-iminopentanoate

Classes: D-Amino Acid Degradation; Other Amino Acid Degradation; Amino Acid Degradation; Degradation/Utilization/Assimilation